Possible Homo sapiens genes, matched automatically to the figure's text: HMGB1, LBP, CD14, MYD88, TRAF6

Caption: Schematic illustration of the activation of the NF-κB transcription factor pathway by liposaccharide (LPS), TNF-α, high mobility group (HMG)B1, and polymicrobial sepsis. LPS binding to Toll-like receptor-4 (TLR-4) is dependent on its interaction with circulating LPS-binding protein (LBP) and the subsequent interplay of this complex to membrane bound CD14 []. This LPS-LBP-CD14-TLR-4 complex is thus anchored to various cells within the kidney (especially within the apical brush border of proximal tubules) [], where it initiates intracellular signaling cascades. CD14 gene expression is upregulated by LPS [] in human kidney proximal tubular epithelial cells and by TNF-α [] in mouse renal interstitial and tubular epithelial cells. Activated TLR-4 via LPS stimulates the MyD88 pathway [,,], and ultimately induces phosphorylation of IκB by IκB-kinase-β (IKKβ; tan-colored) within the IKK complex []. Phosphorylated IκB is then released from NF-κB, allowing NF-κB to migrate to the nucleus to modulate transcription of various cytokines as shown. HMGB1 activation of TLR-4 activates NF-κB via an alternative mechanism whereby both IKKα and IKKβ (tan-colored) are implicated [,]. In cecal ligation and puncture models of sepsis, MyD88 has been shown to be activated independent of TLR-4 by unknown upstream cell surface receptors [,]. IRAK, interleukin receptor-associated kinase; MAPK, p38 mitogen-activated protein kinase; TRAF, TNF receptor associated factor.
Paper: Septic acute kidney injury: molecular mechanisms and the importance of stratification and targeting therapy. Eric D Morrell, et al. Crit Care. 2014;18:501. PMC4729166, F1
Pathway figure: The activation of the NFKB transcription factor pathway by liposaccharide (LPS), TNFA, high mobility group (HMG)B1, and polymicrobial sepsis
